Candidate Homo sapiens genes, from OCR of the figure and alias matching: DAXX, SETDB1, SUV39H1, ATRX

Caption: DAXX-associated pathway. Potential implication of DAXX in epigenetic silencing pathway to recruit chromatin through H3.3K9 trimethylation deposition [137,140]
Paper: Comparative Review on Cancer Pathology from Aberrant Histone Chaperone Activity. Jiho Lee, et al. Int J Mol Sci. 2024 Jun;25(12). PMC11203986, F10
Pathway figure: DAXX-associated pathway
